# Gastric inhibitory polypeptide receptor

Organism: Homo sapiens
Source: CORUM
Cell line: COS-7 cells
Purification: bioluminescence resonance energy transfer
Reference: PMID 17118796

Subunits (1):
- GIPR (gastric inhibitory polypeptide receptor): Gastric inhibitory polypeptide receptor; 2 copies

Synonyms: GIPR homodimer
Functions: G protein-coupled receptor signaling pathway; cAMP-mediated signaling; insulin secretion; gastric inhibitory peptide signaling pathway; glucose homeostasis
Drugs: Tirzepatide (LY3298176) is a 39-amino acid linear synthetic peptide that shares 19 amino acids with human GIP, conjugated to a C20 fatty diacid moiety via a linker connected to the lysine residue at position 20. Tirzepatide is a single molecule with agonist activity at both the GIP receptor (GIPR) and GLP1R (PMID:35054422).
